Mitochondrial pathway: Respirasome assembly
Species: Mus musculus
Database: MitoCarta3.0 (Rath et al. 2021, PMID:33174596)
Parent terms: is a OXPHOS

Members (4):
- Cox7a2l (cytochrome c oxidase subunit 7A2 like): (inner membrane)
- Higd1a (HIG1 domain family, member 1A): (inner membrane)
- Higd2a (HIG1 domain family, member 2A): (inner membrane)
- Rab5if (RAB5 interacting factor): (inner membrane)
